USP40 (Homo sapiens): relations recorded in Comparative Toxicogenomics Database
Pathway Commons computed the links between genes from records about chemicals. Many just mean that two genes share a chemical or a treatment in the cited papers.

USP40 has its expression controlled by INS [PMID 28628672].
USP40 is affected by 3-isobutyl-1-methyl-7H-xanthine [PMID 28628672]; Arsenic [PMID 25304211]; FR900359 [PMID 37730182]; acrolein [PMID 32699268, 32845096]; alpha-pinene [PMID 32699268]; aristolochic acid A [PMID 33212167]; bisphenol A [PMID 29275510]; bisphenol F [PMID 28628672]; butanal [PMID 26079696]; caffeine [PMID 35688186]; calcitriol [PMID 16002434]; carbamazepine [PMID 25979313]; coumestrol [PMID 19167446]; cyclosporin A [PMID 25562108]; dexamethasone [PMID 28628672]; hydralazine [PMID 17183730]; indometacin [PMID 28628672]; iron dichloride [PMID 35984750]; ketoconazole [PMID 36621641]; lead(0) [PMID 19921347]; leflunomide [PMID 28988120]; ozone [PMID 32699268, 32845096]; paracetamol [PMID 21420995, 33387578]; sunitinib [PMID 31533062]; urethane [PMID 28818685].
USP40 is affected by valproic acid [PMID 17183730, 25979313]; volatile organic compound [PMID 32699268].